SEED subsystem: Modification of eukaryotic initiation factor 5A

The initiation factor 5A (IF-5A) of archaea and eukaryotes undergoes an unusual post-translational modification consisting of the transformation of a specific conserved lysine residue into the amino acid hypusine. This occurs in a two-step reaction catalysed by the enzymes deoxyhypusine synthase (DHS) and deoxyhypusine hydroxylase.

Gene. 2004 Apr 14;330:169-76.
Horizontal gene transfer and archaeal origin of deoxyhypusine synthase homologous genes in bacteria.
Brochier C, López-García P, Moreira D.

Literature:
Horizontal gene transfer and archaeal origin of deoxyhypusine synthase homologous genes in bacteria. Brochier C Gene 2004 Apr 14, PMID 15087136